# sucrose phosphorylase
KEGG ortholog K00690
Symbol: gtfA, sucP
EC: 2.4.1.7

[Reactions catalysed]
- Sucrose + Orthophosphate <=> D-Fructose + D-Glucose 1-phosphate (R00803)

[Pathways]
- Starch and sucrose metabolism (map00500)
- Metabolic pathways (map01100)

[Functional classification]
- Enzymes > 2. Transferases > 2.4  Glycosyltransferases > 2.4.1  Hexosyltransferases > 2.4.1.7  sucrose phosphorylase

[Cross-references]
- COG: COG0366
- GO: 0009018
- CAZy: GH13

[References]
- van den Broek LA et al. Physico-chemical and transglucosylation properties of recombinant sucrose phosphorylase from Bifidobacterium adolescentis DSM20083. Appl Microbiol Biotechnol 65:219-27 (2004) doi:10.1007/s00253-003-1534-x
